Organism: Homo sapiens
Category: Drug Action

Compounds and other labels in the diagram:
Oleic acid

Pathway: Oleic Acid Drug Metabolism Action Pathway (PW145553)